NCOA5: innate immunity interactions
Curated in InnateDB. Organism: Homo sapiens.

BMI1 interacts with NCOA5 (physical association). coimmunoprecipitation, epithelial cell, prostate gland, PMID 24457600; affinity chromatography technology, PMID 24457600